N-acyl (9R)-hydroperoxy-(10E,12Z)-octadecadienoate octadecasphing-4E-enine (cpd40931) in ModelSEED biochemistry

formula C37H67NO7R, charge 0; SMILES CCCCC/C=C\C=C\[C@@H](CCCCCCCC(=O)O*C(=O)N[C@@H](CO)[C@H](O)/C=C/CCCCCCCCCCCCC)OO

Synonyms: N-acyl 9R-hydroperoxy(10E,12Z)-octadecadienoate ceramide

ChEBI 77889

Formed in:
- O2 + N-acyl (9Z,12Z)-octadecadienoate octadecasphin-4E-enine <=> N-acyl (9R)-hydroperoxy-(10E,12Z)-octadecadienoate octadecasphing-4E-enine (rxn51349)
Consumed in:
- N-acyl (9R)-hydroperoxy-(10E,12Z)-octadecadienoate octadecasphing-4E-enine <=> N-acyl-(9R,10R)-epoxy-(13R)-hydroxy-(11E)-octadecenoate (4E)-octadecasphin-4-enine (rxn51350)